# LTC4 (made or released through LTC4S)
Organism: Homo sapiens

Receptors in cell-cell communication lists:
CYSLTR1 (Cysteinyl leukotriene receptor 1): listed by CellPhoneDB v5; Signaling by Lipoxin/Leukotriene; ligand-receptor
CYSLTR2 (Cysteinyl leukotriene receptor 2): listed by CellPhoneDB v5; Signaling by Lipoxin/Leukotriene; ligand-receptor